One subsystem of iCstr1115FB23 (BioModels MODEL2304270002), a genome-scale metabolic model of Corynebacterium striatum: 13 reactions and 17 genes.

1. Enolase, EC 4.2.1.11
   D-Glycerate 2-phosphate <-> H2O + Phosphoenolpyruvate  (default)
   Genes: eno [I6I72_02255]
   Rhea 10164, 10165; KEGG R00658; MetaNetX MNXR97932

2. Pyruvate kinase, EC 2.7.1.40
   ADP + H+ + Phosphoenolpyruvate -> ATP + Pyruvate  (default)
   Genes: pyk [I6I72_11925]
   Rhea 18157, 18158; KEGG R00200; MetaNetX MNXR103371

3. L-lactate dehydrogenase, EC 1.1.1.27
   L-Lactate + NAD+ <-> H+ + NADH + Pyruvate  (default)
   Genes: I6I72_RS08375 [I6I72_08375] or I6I72_RS13455 [I6I72_13455]
   Rhea 23444, 23445; KEGG R00703; MetaNetX MNXR101040

4. Phosphoenolpyruvate carboxykinase (GTP), EC 4.1.1.32
   GTP + Oxaloacetate -> CO2 + GDP + Phosphoenolpyruvate  (default)
   Genes: I6I72_RS08635 [I6I72_08635]
   Rhea 10388, 10389; KEGG R00431; MetaNetX MNXR102487

5. Phosphoglycerate mutase, EC 5.4.2.1, 5.4.2.11, 5.4.2.12
   D-Glycerate 2-phosphate <-> 3-Phospho-D-glycerate  (default)
   Genes: I6I72_RS08410 [I6I72_08410] or I6I72_RS10695 [I6I72_10695] or I6I72_RS05350 [I6I72_05350]
   Rhea 15901, 15902; KEGG R01518; MetaNetX MNXR102547

6. Phosphoglycerate kinase, EC 2.7.2.3
   3-Phospho-D-glycerate + ATP <-> 3-Phospho-D-glyceroyl phosphate + ADP  (default)
   Genes: I6I72_RS00720 [I6I72_00720]
   Rhea 14801, 14802; KEGG R01512; MetaNetX MNXR102538

7. Glyceraldehyde-3-phosphate dehydrogenase, EC 1.2.1.12, 1.2.1.59
   Glyceraldehyde 3-phosphate + NAD+ + Phosphate <-> 3-Phospho-D-glyceroyl phosphate + H+ + NADH  (default)
   Genes: gap [I6I72_00725] or I6I72_RS02365 [I6I72_02365]
   Rhea 10300, 10301; KEGG R01061; MetaNetX MNXR100040

8. Triose-phosphate isomerase, EC 5.3.1.1
   Dihydroxyacetone phosphate <-> Glyceraldehyde 3-phosphate  (default)
   Genes: tpiA [I6I72_00715]
   Rhea 18585, 18586; KEGG R01015; MetaNetX MNXR104918

9. Alcohol dehydrogenase  reverse rxn  acetaldehyde   ethanol, EC 1.1.1.1, 1.1.1.71
   Acetaldehyde + H+ + NADH <-> Ethanol + NAD+  (default)
   Genes: I6I72_RS12725 [I6I72_12725] or I6I72_RS01225 [I6I72_01225] or I6I72_RS02295 [I6I72_02295]
   Rhea 25290, 25291; KEGG R00754; MetaNetX MNXR95725

10. Alcohol dehydrogenase (ethanol), EC 1.1.1.1, 1.1.1.71
   Ethanol + NAD+ <-> Acetaldehyde + H+ + NADH  (default)
   Genes: I6I72_RS02295 [I6I72_02295]
   Rhea 25290, 25291; KEGG R00754; MetaNetX MNXR95725

11. Alcohol dehydrogenase (ethanol, NADP), EC 1.1.1.1, 1.1.1.184, 1.1.1.2, 1.1.1.21, 1.1.1.71
   Ethanol + NADP+ <-> Acetaldehyde + H+ + NADPH  (default)
   Genes: I6I72_RS01225 [I6I72_01225]
   KEGG R00746; MetaNetX MNXR95726

12. Aldehyde dehydrogenase (acetaldehyde, NAD), EC 1.2.1.3, 1.2.1.5
   Acetaldehyde + H2O + NAD+ -> Acetate + 2 H+ + NADH  (default)
   Genes: I6I72_RS07485 [I6I72_07485] or exaC [I6I72_08920]
   Rhea 25294, 25295; KEGG R00710; MetaNetX MNXR95749

13. Aldehyde dehydrogenase (acetaldehyde, NADP), EC 1.2.1.-, 1.2.1.4, 1.2.1.5
   Acetaldehyde + H2O + NADP+ -> Acetate + 2 H+ + NADPH  (default)
   Genes: I6I72_RS07485 [I6I72_07485] or exaC [I6I72_08920]
   Rhea 25298, 25299; KEGG R00711; MetaNetX MNXR95750

Genes: I6I72_RS12725, I6I72_RS01225, I6I72_RS02295, I6I72_RS07485, exaC, eno, gap, I6I72_RS02365, I6I72_RS08375, I6I72_RS13455, I6I72_RS08635, I6I72_RS00720, I6I72_RS08410, I6I72_RS10695, I6I72_RS05350, pyk, tpiA

Subsystem: Glycolysis / Gluconeogenesis